sulfite dehydrogenase (quinone) subunit SoeB
KEGG ortholog K21308
Symbol: soeB

Reactions catalysed:
- Sulfite + Quinone + H2O <=> Sulfate + Hydroquinone (R11487)

Pathways:
- Sulfur metabolism (map00920)
- Metabolic pathways (map01100)
- Microbial metabolism in diverse environments (map01120)

Cross-references:
- COG: COG0437

References:
- Dahl C et al. Sulfite oxidation in the purple sulfur bacterium Allochromatium vinosum: identification of SoeABC as a major player and relevance of SoxYZ in the process. Microbiology 159:2626-38 (2013) doi:10.1099/mic.0.071019-0
